Relations of Homo sapiens UTP14C in Comparative Toxicogenomics Database, through Pathway Commons
Pathway Commons computed the links between genes from records about chemicals. Many just mean that two genes share a chemical or a treatment in the cited papers.

UTP14C is affected by CGP 52608 [PMID 28238834]; acrolein [PMID 32699268]; alpha-pinene [PMID 32699268]; atrazine [PMID 22378314]; cyclosporin A [PMID 20106945, 25562108, 27989131]; diallyl trisulfide [PMID 34995734]; doxorubicin [PMID 29803840]; ozone [PMID 32699268]; paracetamol [PMID 21420995]; sodium arsenite [PMID 28595984, 34032870]; tunicamycin [PMID 22378314]; valproic acid [PMID 29154799]; volatile organic compound [PMID 32699268].
UTP14C is in a complex with RORA.